An enzyme

Reaction:
(3S)-2,3-epoxy-2,3-dihydrosqualene = glutinol

Reactions in KEGG:
(S)-2,3-Epoxysqualene <=> Glutinol (R09909)

Substrates:
(3S)-2,3-epoxy-2,3-dihydrosqualene

Products:
glutinol

The enzyme described above: glutinol synthase
EC 5.4.99.49
Class: Isomerases > Intramolecular transferases > Transferring other groups
Systematic name: (3S)-2,3-epoxy-2,3-dihydrosqualene mutase (cyclizing, glutinol-forming)

Comment:
The enzyme from Kalanchoe daigremontiana also gives traces of other triterpenoids.

Orthologs:
glutinol synthase (GLS, K21941)

History:
EC 5.4.99.49 created 2011

References:
Wang Z et al. Cloning and characterization of oxidosqualene cyclases from Kalanchoe daigremontiana: enzymes catalyzing up to 10 rearrangement steps yielding friedelin and other triterpenoids. J Biol Chem 285:29703-12 (2010) PMID:20610397
